Lphn1: innate immunity interactions
Curated in InnateDB. Organism: Mus musculus.

- Complex of 291 interactors (physical association; G3bp1 rna, Mug1 rna, Sepsecs rna, Kif24 rna, Rtn3 rna, Tmem210 rna, Bpifb5 rna, Bcas1 rna, Mamld1 rna, 4933411K16Rik rna, Mfge8 rna, Tead3 rna, Cope rna, P4htm rna, Dnttip1 rna, Rab11fip2 rna, Dnajc10 rna, Src rna, Fbxo28 rna, Fstl4 rna, Mrpl15 rna, Zc3h10 rna, Mob3b rna, Mt4 rna, Bdkrb1 rna, Hmox1 rna, 6030452D12Rik rna, Ubr3 rna, Ikbke rna, Ctnna1 rna, Dcaf7 rna, Kndc1 rna, Camk1g rna, Dcaf5 rna, Hira rna, Ranbp2 rna, Kpnb1 rna, Mink1 rna, BC025446 rna, 1700019G17Rik rna, Ddx17 rna, Taar9 rna, Pgf rna, Mapk8ip2 rna, Rps2 rna, Slc25a4 rna, Chid1 rna, Slc25a1 rna, Pycrl rna, Tmprss3 rna, Gm6460 rna, Draxin rna, Tnxb rna, Fus rna, Rangap1 rna, Stk17b rna, Gtpbp6 rna, Fgfr4 rna, Miox rna, 2310061C15Rik rna, Tnrc6c rna, Nlrc5 rna, Epn1 rna, Dlst rna, Neu1 rna, Asb13 rna, Rere rna, Luc7l2 rna, Srsf1 rna, Ccnc rna, Ebf4 rna, Chd4 rna, Mknk2 rna, Hadh rna, Scarf2 rna, 2310036O22Rik rna, Acsf2 rna, Cxcr4 rna, Ddi2 rna, Mtch2 rna, Zfp692 rna, Ifngr2 rna, March6 rna, Rundc3a rna, Snhg3 rna, Kpna2 rna, Sox15 rna, BC005537 rna, Hdac10 rna, Pcsk7 rna, Npm3 rna, Pfkl rna, Gabarap rna, Serpina10 rna, Ddx51 rna, Sdk2 rna, Csnk1g2 rna, Pi4ka rna, Rnf115 rna, Sumo3 rna, Gnpat rna, Masp2 rna, Tbrg4 rna, Vamp2 rna, Sdf2l1 rna, Alg9 rna, Cth rna, Parvg rna, Tssk5 rna, Sh3rf1 rna, Zranb2 rna, Sec24c rna, Recql5 rna, Psmd6 rna, Parl rna, Rsl24d1 rna, Rnf5 rna, Mdn1 rna, Rab4b rna, Rexo1 rna, Thumpd3 rna, Atp13a2 rna, Pou2af1 rna, Timm23 rna, Chd3 rna, Tmbim6 rna, Ifrd2 rna, Srsf5 rna, Gnas rna, Smg5 rna, Hnrnpab rna, Mal rna, Pex19 rna, Srpr rna, Rnf4 rna, Olfr1163 rna, Traf2 rna, Bap1 rna, Aspa rna, Shisa5 rna, Acaca rna, Ddx50 rna, Olfr684 rna, Rbx1 rna, Coq6 rna, Dtnb rna, Eif4g1 rna, Morc2a rna, Opn5 rna, Anapc2 rna, Lrrc33 rna, Rabggtb rna, Pdia6 rna, Tcf3 rna, Glt8d1 rna, Wdr61 rna, Inhbb rna, Adnp2 rna, Ilf3 rna, Ubp1 rna, Ranbp3 rna, R3hdm1 rna, Mcm7 rna, Xrn2 rna, Hiat1 rna, Mcm4 rna, Pa2g4 rna, P2rx4 rna, Dand5 rna, Slc29a1 rna, Elovl1 rna, Ccna2 rna, Rbm38 rna, Dtymk rna, Appbp2 rna, ORF61 rna, Mef2d rna, Mkrn1 rna, Tkt rna, Ddx49 rna, Dgkz rna, Amy1 rna, Nat10 rna, Ankzf1 rna, Cabin1 rna, Ptp4a2 rna, Lactb2 rna, Pml rna, Imp3 rna, Polr2d rna, Bst2 rna, Emd rna, 2010204K13Rik rna, D4Wsu53e rna, Lrrc71 rna, Rcl1 rna, Arhgap23 rna, Ahcy rna, Bhlhe40 rna, Cyb5r1 rna, Bag3 rna, Ivns1abp rna, Lphn1 rna, Ak2 rna, Spcs3 rna, Tug1 rna, Nedd8 rna, B4galt1 rna, Pitpnm2 rna, 2410001C21Rik rna, Actc1 rna, Rasal1 rna, Rnf123 rna, TDPOZ1 rna, 1300001I01Rik rna, Xrcc6bp1 rna, Rer1 rna, Cyb5b rna, Pcnp rna, Stmn1 rna, Nup62 rna, Gna11 rna, Ncapd2 rna, Dpp7 rna, Vipas39 rna, Arfgap1 rna, Cd72 rna, Mll2 rna, Klhdc2 rna, Mll3 rna, Rmnd1 rna, 2810008D09Rik rna, Wdr77 rna, Slc35c2 rna, Tlk2 rna, Pdcd6 rna, Irf3 rna, Rgl2 rna, Rrnad1 rna, Clk1 rna, BC005624 rna, Zcchc17 rna, Fermt3 rna, Dync1li1 rna, Ing4 rna, Ace rna, Mettl22 rna, Tef rna, Dnaja3 rna, Pafah1b3 rna, Pdcd11 rna, Atp2a1 rna, Sall1 rna, Ctsa rna, Atg4d rna, Rbm6 rna, Slc25a12 rna, Psmb7 rna, Dctn2 rna, Ino80 rna, Chtop rna, Fbxl3 rna, Bmi1 rna, Csnk1d rna, Arl1 rna, Clcn4-2 rna, Tuba3a rna, Oxct1 rna, Trim25 rna, Tbc1d23 rna, Pnp rna, Mbtd1 rna, Trim11 rna, Akt3 rna, Kif1c rna, Prpsap1 rna, Smap2 rna, Larp1 rna, Olfr456 rna, Supt4h1 rna, Spata2 rna, Uhrf1bp1l rna, Sae1 rna). rna immunoprecipitation, B cell, spleen, PMID 23553835